LINC00158 (Homo sapiens): relations recorded in Comparative Toxicogenomics Database

LINC00158 is affected by S-(1,2-dichlorovinyl)-L-cysteine [PMID 35811015]; aflatoxin B1 [PMID 27153756]; bisphenol A [PMID 31601247]; lipopolysaccharide [PMID 35811015]; sunitinib [PMID 31533062]; triclosan [PMID 30510588]; valproic acid [PMID 29154799].